Biosynthesis of warkmycin CS1, warkmycin CS2 in Streptomyces sp. CS057

Organism: Streptomyces sp. CS057 (NCBI taxon 1982764)
Biosynthetic class: PKS; saccharide, hybrid/tailoring (glycosyltransferase wmc7; glycosyltransferase wmc8; glycosyltransferase wmc10; glycosyltransferase wmc11)
Locus: KZ195572.1, positions 1756999-1795313. Evidence linking the locus to the compound: Gene expression correlated with compound production
Annotation: completeness complete, quality questionable.

Compounds
- warkmycin CS1: C48H65NO22, 1007.3998 Da; SMILES O[C@H](C(C)=C1)[C@@]2(O)[C@]([C@@]1([H])O[C@H](C[C@@H](OC)[C@@H]3O)O[C@H]3C)(O)C4=C(C(C(C(O)=C5[C@@H](C[C@@H](O[C@H]6C[C@]([C@H](O[C@@H]7O[C@@H]([C@H](CC7)OC(N)=O)C)[C@@H](C)O6)(C)O)[C@@H]8O)O[C@@H]8C)=C(C=C5)C4=O)=O)[C@H](O)[C@@H]2OC(C)=O; bioactivity: antibacterial, cytotoxic; structure evidence: NMR
- warkmycin CS2: C50H67NO23, 1049.4104 Da; SMILES O=C1C(C(O)=C2[C@@H](C[C@@H](O[C@H]3C[C@]([C@H](O[C@@H]4O[C@@H]([C@H](CC4)OC(N)=O)C)[C@@H](C)O3)(C)O)[C@@H]5O)O[C@@H]5C)=C(C=C2)C(C6=C1[C@H](O)[C@H](OC(C)=O)[C@]([C@H](OC(C)=O)C(C)=C7)(O)[C@@]6(O)[C@@]7([H])O[C@H](C[C@@H](OC)[C@@H]8O)O[C@H]8C)=O; bioactivity: antibacterial, cytotoxic; structure evidence: NMR

Genes, in cluster order
- wmc1 (B9W61_07160, OWA25221.1): carbamoyltransferase. role: tailoring; domains Carbam_trans_N
- wmc2 (B9W61_07165, OWA25222.1): methyltransferase. role: tailoring
- wmc3 (B9W61_07170, OWA25223.1): dTDP-6-deoxy-L-hexose 3-O-methyltransferase. role: tailoring
- wmc4 (B9W61_07175, OWA25224.1): hypothetical protein. role: tailoring; domains RmlD_sub_bind
- wmc5 (B9W61_07180, OWA25225.1): glucose-1-phosphate thymidylyltransferase. role: tailoring; domains NTP_transf_3
- wmc6 (B9W61_07185, OWA25226.1): dTDP-4-dehydrorhamnose 3,5-epimerase. role: tailoring; domains dTDP_sugar_isom
- wmc7 (B9W61_07190, OWA25227.1): C-glycosyltransferase SaqGT5. role: tailoring; domains MGT
- wmc8 (B9W61_07195, OWA25228.1): hypothetical protein. role: tailoring; domains MGT
- wmc9 (B9W61_07200, OWA25229.1): cytochrome P450. predicted role: biosynthetic, additional; domains p450
- wmc10 (B9W61_07205, OWA25230.1): glycosyl transferase. role: tailoring; domains MGT
- wmc11 (B9W61_07210, OWA25231.1): protein IroB. role: tailoring; domains MGT
- wmc12 (B9W61_07215, OWA25232.1): TetR family transcriptional regulator. role: regulation
- wmc13 (B9W61_07220, OWA25233.1): hypothetical protein. role: tailoring
- wmc14 (B9W61_07225, OWA25234.1): oxidoreductase. role: tailoring
- wmc15 (B9W61_07230, OWA25479.1): NDP-hexose 2,3-dehydratase. role: tailoring
- wmc16 (B9W61_07235, OWA25235.1): NAD-dependent epimerase/dehydratase. role: tailoring
- wmc17 (B9W61_07240, OWA25236.1): lipopolysaccharide biosynthesis protein RfbH. role: tailoring; domains DegT_DnrJ_EryC1
- wmc18 (B9W61_07245, OWA25237.1): dTDP-glucose 4,6-dehydratase. role: tailoring; domain order NAD_binding_4
- wmc19 (B9W61_07250, OWA25480.1): aldo/keto reductase. role: tailoring
- wmc20 (B9W61_07255, OWA25238.1): NADPH-dependent oxidoreductase. role: tailoring
- wmc21 (B9W61_07260, OWA25239.1): acyltransferase. role: tailoring
- wmc22 (B9W61_07265, OWA25240.1): hypothetical protein. role: transport
- wmc23 (B9W61_07270): monooxygenase. predicted role: biosynthetic, additional
- wmc24 (B9W61_07275, OWA25241.1): cyclase. role: scaffold biosynthesis; domain order Polyketide_cyc2 - Polyketide_cyc2
- wmc25 (B9W61_07280, OWA25242.1): ketoacyl reductase. role: scaffold biosynthesis; domain order PKS_KR
- wmc26 (B9W61_07285, OWA25243.1): actinorhodin polyketide synthase. role: scaffold biosynthesis; domain order ACP
- wmc27 (B9W61_07290, OWA25244.1): ketosynthase chain-length factor. role: scaffold biosynthesis; domain order PKS_KS(Iterative-KS)
- wmc28 (B9W61_07295, OWA25245.1): beta-ACP synthase. role: scaffold biosynthesis; domain order PKS_KS(Iterative-KS)
- wmc29 (B9W61_07300, OWA25246.1): polyketide synthase. role: scaffold biosynthesis
- wmc30 (B9W61_07305, OWA25247.1): monooxygenase. predicted role: biosynthetic, additional
- wmc31 (B9W61_07310, OWA25248.1): hypothetical protein
- wmc32 (B9W61_07315, OWA25481.1): DNA-binding response regulator. role: regulation (shown by other in vivo study)
- wmc33 (B9W61_07320, OWA25249.1): NADPH-dependent oxidoreductase
- wmc34 (B9W61_07325, OWA25250.1): MFS transporter. role: transport

References: PMID 23860362